13(S)-HODE
KEGG compound C14762
Also called: (13S)-Hydroxyoctadecadienoic acid; (9Z,11E)-(13S)-13-Hydroxyoctadeca-9,11-dienoic acid

## Properties
* Formula: C18H32O3
* Exact mass: 296.2351
* Mol weight: 296.44

## Reactions
* 13(S)-HODE + NAD+ <=> 13-OxoODE + NADH + H+ (R07058, EC 1.1.1.-)

## Pathways
* Linoleic acid metabolism (map00591)
* PPAR signaling pathway (map03320)

## Classification
* Lipids > FA  Fatty acyls > FA02 Octadecanoids > FA0200 Other Octadecanoids

## Cross-references
* PubChem: 17395760
* LIPIDMAPS: LMFA02000228
* PDB-CCD: 243[PDBj]
* NIKKAJI: J425.680H
